Equation: (S)-coclaurine + S-adenosyl-L-methionine = (S)-N-methylcoclaurine + S-adenosyl-L-homocysteine + H(+)
Participants:
- (S)-coclaurine [(S)-coclaurinium]: CHEBI:57581; formula C17H20NO3, charge 1; SMILES COc1cc2c(cc1O)[C@H](Cc1ccc(O)cc1)[NH2+]CC2
- S-adenosyl-L-methionine [S-adenosyl-L-methionine zwitterion]: CHEBI:59789; formula C15H23N6O5S, charge 1; SMILES C[S+](CC[C@H]([NH3+])C(=O)[O-])C[C@H]1O[C@@H](n2cnc3c(N)ncnc32)[C@H](O)[C@@H]1O
- (S)-N-methylcoclaurine [(S)-N-methylcoclaurinium(1+)]: CHEBI:57993; formula C18H22NO3, charge 1; SMILES COc1cc2c(cc1O)[C@H](Cc1ccc(O)cc1)[NH+](C)CC2
- S-adenosyl-L-homocysteine [S-adenosyl-L-homocysteine zwitterion]: CHEBI:57856; formula C14H20N6O5S, charge 0; SMILES Nc1ncnc2c1ncn2[C@@H]1O[C@H](CSCC[C@H]([NH3+])C(=O)[O-])[C@@H](O)[C@H]1O
- H(+) [hydron]: CHEBI:15378; formula H, charge 1; SMILES [H+]
Reaction SMILES (left to right): COC1=C/C2=C(\C=C/1O)[C@H](CC1=CC=C(O)C=C1)[NH2+]CC2.C[S+](CC[C@H]([NH3+])C(=O)[O-])C[C@H]1O[C@@H](N2C=NC3=C2N=CN=C3N)[C@H](O)[C@@H]1O>>COC1=CC2=C(C=C1O)[C@H](CC1=CC=C(O)C=C1)[NH+](C)CC2.NC1=NC=NC2=C1N=CN2[C@@H]1O[C@H](CSCC[C@H]([NH3+])C(=O)[O-])[C@@H](O)[C@H]1O.[H+]
Status: approved, chemically balanced.

Enzymes curated in Swiss-Prot (2 proteins, 2 organisms):
- Papaver somniferum (Opium poppy): CNMT (Q7XB08; experimental; PMID:22725256)
- Thalictrum flavum subsp. glaucum (Yellow meadow rue): fCNMT (Q5C9L6; experimental; PMID:19624470)

Literature: PMID:11682473

Enzyme classification: EC 2.1.1.140, (S)-coclaurine-N-methyltransferase
Gene Ontology function: GO:0030794 (S)-coclaurine-N-methyltransferase activity
Cross-references: MetaCyc 2.1.1.140-RXN; KEGG R04692
Rhea entry RHEA:17409.
